Wogonin (cpd07086) in ModelSEED biochemistry

formula C16H12O5, charge 0, mass 284.0; SMILES COc1c(O)cc(O)c2c(=O)cc(-c3ccccc3)oc12; InChIKey XLTFNNCXVBYBSX-UHFFFAOYSA-N

Synonyms: 5,7-dihydroxy-8-methoxy-2-phenyl-4H-1-benzopyran-4-one ion(1-); 5,7-dihydroxy-8-methoxy-2-phenyl-4H-chromen-4-one; 5,7-dihydroxy-8-methoxyflavone; 5-hydroxy-8-methoxy-4-oxo-2-phenyl-4H-chromen-7-olate; Norwogonin 8-methyl ether; norwogonin 8-methyl ether; vogonin

KEGG C10197; MetaCyc CPD-12727; ChEBI 78338

Formed in:
- H2O + oroxindin <=> Glucuronate + Wogonin (rxn41823, EC 3.2.1.167)
Consumed in:
- UDP-glucose + Wogonin <=> UDP + H+ + wogonin 7-O-beta-D-glucoside (rxn45409)
- UDPglucuronate + Wogonin <=> UDP + H+ + oroxindin (rxn47969)